Reaction: NADH (MNXM10) + (6Z,9Z,12Z)-octadecatrienoyl-CoA (MNXM1104071) + acetyl-CoA (MNXM1104266) + FADH2 (MNXM1105762) + 3 H(+) (MNXM1) = (8Z,11Z,14Z)-eicosatrienoyl-CoA (MNXM1104037) + FAD (MNXM1364149) + CoA (MNXM727276) + NAD(+) (MNXM8) + H2O (WATER)
Mass and charge balanced.
Compounds:
- NADH (MNXM10; chebi:57945), C21H27N7O14P2, charge -2, SMILES NC(=O)C1=CN([C@@H]2O[C@H](COP(=O)([O-])OP(=O)([O-])OC[C@H]3O[C@@H](N4C=NC5=C4N=CN=C5N)[C@H](O)[C@@H]3O)[C@@H](O)[C@H]2O)C=CC1
- (6Z,9Z,12Z)-octadecatrienoyl-CoA (MNXM1104071; chebi:57363), C39H60N7O17P3S, charge -4, SMILES CCCCC/C=C\C/C=C\C/C=C\CCCCC(=O)SCCNC(=O)CCNC(=O)[C@H](O)C(C)(C)COP(=O)([O-])OP(=O)([O-])OC[C@H]1O[C@@H](N2C=NC3=C2N=CN=C3N)[C@H](O)[C@@H]1OP(=O)([O-])[O-]
- acetyl-CoA (MNXM1104266; chebi:57288), C23H34N7O17P3S, charge -4, SMILES CC(=O)SCCNC(=O)CCNC(=O)[C@H](O)C(C)(C)COP(=O)([O-])OP(=O)([O-])OC[C@H]1O[C@@H](N2C=NC3=C2N=CN=C3N)[C@H](O)[C@@H]1OP(=O)([O-])[O-]
- FADH2 (MNXM1105762; chebi:58307), C27H33N9O15P2, charge -2, SMILES CC1=CC2=C(C=C1C)N(C[C@H](O)[C@H](O)[C@H](O)COP(=O)([O-])OP(=O)([O-])OC[C@H]1O[C@@H](N3C=NC4=C3N=CN=C4N)[C@H](O)[C@@H]1O)C1=C(N2)C(=O)NC(=O)N1
- H(+) (MNXM1; mnx:PROTON), H, charge 1, SMILES [H+]
- (8Z,11Z,14Z)-eicosatrienoyl-CoA (MNXM1104037; chebi:74264), C41H64N7O17P3S, charge -4, SMILES CCCCC/C=C\C/C=C\C/C=C\CCCCCCC(=O)SCCNC(=O)CCNC(=O)[C@H](O)C(C)(C)COP(=O)([O-])OP(=O)([O-])OC[C@H]1O[C@@H](N2C=NC3=C2N=CN=C3N)[C@H](O)[C@@H]1OP(=O)([O-])[O-]
- FAD (MNXM1364149; chebi:57692), C27H33N9O15P2, charge 0, SMILES CC1=CC2=C(C=C1C)N(C[C@H](O)[C@H](O)[C@H](O)COP(=O)(O)OP(=O)(O)OC[C@H]1O[C@@H](N3C=NC4=C3N=CN=C4N)[C@H](O)[C@@H]1O)C1=NC(=O)NC(=O)C1=N2
- CoA (MNXM727276; chebi:57287), C21H32N7O16P3S, charge -4, SMILES CC(C)(COP(=O)([O-])OP(=O)([O-])OC[C@H]1O[C@@H](N2C=NC3=C2N=CN=C3N)[C@H](O)[C@@H]1OP(=O)([O-])[O-])[C@@H](O)C(=O)NCCC(=O)NCCS
- NAD(+) (MNXM8; chebi:57540), C21H26N7O14P2, charge -1, SMILES NC(=O)C1=CC=C[N+]([C@@H]2O[C@H](COP(=O)([O-])OP(=O)([O-])OC[C@H]3O[C@@H](N4C=NC5=C4N=CN=C5N)[C@H](O)[C@@H]3O)[C@@H](O)[C@H]2O)=C1
- H2O (WATER; mnx:WATER), H2O, charge 0, SMILES [H]O[H]

The same reaction in each source database:
- BiGG: Acetyl-CoA + Flavin adenine dinucleotide reduced + H+ + Nicotinamide adenine dinucleotide - reduced + Gamma-linolenoyl-CoA = Coenzyme A + Flavin adenine dinucleotide oxidized + H2O H2O + Nicotinamide adenine dinucleotide + Dihomo-gamma-linolenyl coenzyme A
- VMH: Water + Nicotinamide adenine dinucleotide + Coenzyme A + Flavin adenine dinucleotide oxidized + dihomo-gamma-linolenyl coenzyme A => h + Nicotinamide adenine dinucleotide - reduced + Acetyl-CoA + Flavin adenine dinucleotide reduced + gamma-linolenoyl-CoA(4-)

Names: Beta oxidation of fatty acid

Source identifiers: BiGG FAOXC2031836m, VMH FAOXC2031836m
MetaNetX MNXR99339
